Pathway: UMP biosynthesis via de novo pathway
Organism: Methylobacterium radiotolerans (strain ATCC 27329 / DSM 1819 / JCM 2831 / NBRC 15690 / NCIMB 10815 / 0-1)

Class: Pyrimidine metabolism

Sub-pathway: UMP from orotate
Step 2 of 2: Orotidine 5'-phosphate decarboxylase, gene pyrF (Mrad2831_1753), UniProt B1M7M3, EC 4.1.1.23
  orotidine 5'-phosphate + H(+) = UMP + CO2 [RHEA:11596]
  Evidence for the pathway: by sequence model
